Organism: Mycobacterium tuberculosis H37Rv
Source: Abasy Atlas

Targets (7):
- Rv2742c, arginine-rich protein: weak evidence
- rpsB, 30S ribosomal protein S2: weak evidence
- echA11, enoyl-CoA hydratase EchA11: weak evidence
- Rv0042c, transcriptional regulator: weak evidence
- Rv0307c, hypothetical protein: weak evidence
- Rv0308, integral membrane protein: weak evidence
- ftsZ, cell division protein FtsZ: weak evidence

Regulon: Rv1828 regulon
Regulator gene: HTH-type transcriptional regulator
